SynGO synapse annotation of Kif2a
Organism: Rattus norvegicus
Type: Gene Ontology causal activity model
Rationale: Figure 3, 5: "Since recombinant KIF2 was found to be a plus-end- directed microtubule-based motor in vitro (Fig. 3), and corresponding staining of axons occurred in vivo (Fig. 5), this protein must play some role in axonal transport." Figure 7: KIF2A was identified in synaptic vesicle and microsomal biochemical fractions purified from rat brain homogenate. Figure 8, 9: affinity purification of KIF2A yields synaptic vesicle-like organelles that lack typical SV proteins. Taken together, this early characterization of KIF2A identified its transport of synaptic vesicle precursors (with cargo unlike typical SV's in the presynaptic terminal). "Although subcellular fraction data indicates KIF2's abundance in the crude synaptic vesicle fraction, membrane markers of the synaptic vesicles, i.e., synaptophysin and SV2, were not associated with KIF2 binding vesicles (Fig. 8 B). In addition, other synaptic vesicle-related proteins ineluding synaptotagmin, synaptobrevin, and synataxin were not concentrated in this KIF2-associated beads fraction (data not shown). Immunoprecipitation of vesicles with antisynaptophysin antibody also failed to detect KIF2 in the synaptophysin-associated beads fraction (Fig. 8 C). Further purification of crude synaptic vesicle fraction by CPG column enabled KIF2 bound membrane fraction to separate from pure synaptic vesicles fraction concentrated in synaptophysin (Fig 8 D). This finding is of particular interest because even though vesicles associated with KIF2 are contained in the so-called synaptic vesicle fraction, they are distinct in nature from synaptic vesicles." "Our results indicate the following: (a) KIF2 has an ATP-dependent microtubule binding site and exists as a dimer without a light chain; (b) KIF2 translocates microtubules in vitro as a plus-end-directed motor at a velocity two thirds that of kinesin; (c) KIF2 is abundant in growing axons; (d) KIF2-associated vesicles accumulate in the proximal region of ligated nerves; and (e) immunologically isolated KIF2-binding vesicles are different from those associated with kinesin, KIF3A, and synaptic vesicle markers. These data strongly suggest KIF2 is a new microtubule-based motor which carries a particular population of vesicles in fast anterograde axonal transport.". Experimental description: Figure 7: "Figure 7. Immunoblot analysis of subcellular fractionation. (A) Subcellular fractions obtained from 5-wk-old rat brain"
Gene products: Kif2a

Annotated activities:
1. activity of Kif2a [cell fractionation, direct assay, electron microscopy, immunodetection assay, qualitative western immunoblotting: PMID 7535303]
   part of: anterograde axonal transport [PMID 7535303]